Sema4g
Organism: Mus musculus
Protein name: Semaphorin-4G

Receptors in cell-cell communication lists:
Plxnb2 (Plexin-B2): listed by Baccin 2020, Cain 2020, CellChatDB v2, CellTalkDB, ConnectomeDB2025, LIANA mouse consensus, OmniPath ligrecextra, Skelly 2018; SEMA4 signalling; cell-cell contact; membrane ligand; curators' verdict: not expressed; PMID 27533782, 21122816, 26633812